# KDM2B
Type: protein
Organism: Homo sapiens
Identifier: Q8NHM5
Protein name: Lysine-specific demethylase 2B

Targets:
- KDM2B down-regulates Adipogenesis (phenotype) (indirect). PMID 25533466
- KDM2B up-regulates the activity of Noncanonical PRC1 (complex) by binding. PMID 25533466
- KDM2B up-regulates the activity of RNF2 by binding. PMID 17296600
- KDM2B represses the expression of CDK1 by transcriptional regulation (indirect). PMID 25533466
- KDM2B represses the expression of PPARG by transcriptional regulation (indirect). PMID 25533466
- KDM2B represses the expression of UHRF1 by transcriptional regulation (indirect). PMID 25533466